CXCR1 (chemokine (C-X-C motif) receptor 1)
Signalling relations curated in SPIKE. Organism: Homo sapiens.

- Interacts with: CXCL6 (IP) [PMID 16189514]; CXCL2 (IP) [PMID 16189514]; GNA15 (IP) [PMID 16189514]; GNAI2 (IP) [PMID 16189514]; CXCL5 (IP) [PMID 16189514]; PPBP (IP) [PMID 16189514]; CXCL1 (IP) [PMID 16189514]; CXCL3 (IP) [PMID 16189514]